esculentoside B
Danio rerio, Comparative Toxicogenomics Database, MeSH C000717998

Esculentoside B results in decreased expression of mRNA:
- gap43, gfap, syn2a (PMID 37080526)

Esculentoside B results in decreased activity of protein:
- ache (PMID 37080526)

Effects on cell and tissue processes:
- esculentoside B affects larval development, in Embryo, Nonmammalian (PMID 37080526)
- [esculentoside B affects larval development] which affects swim bladder development, in Embryo, Nonmammalian (PMID 37080526)
- esculentoside B results in decreased locomotion involved in locomotory behavior, in Embryo, Nonmammalian (PMID 37080526)
- esculentoside B affects swim bladder development, in Embryo, Nonmammalian (PMID 37080526)
